Organism: Oceanicaulis alexandrii HTCC2633
Source: RegPrecise 3
Regulator type: Transcription factor
Regulation mode: repressor (activator)
Size: 1 genes in 1 operons
Method: comparative genomics reconstruction; positions are relative to the first gene's start codon

Regulated operons:
- dps. Site: TCCGTGTGTATCAATCAGG at -247 (score 4.1). Genes: dps (OA2633_03081): DNA-binding ferritin-like protein (oxidative damage protectant).

Regulon: IscR regulon
Biological process: Iron-sulfur cluster biogenesis; Iron homeostasis
Effector: Iron-sulfur cluster redox state; Iron ion, (Fe2+)
Regulator family: Rrf2
Regulator locus tag: OA2633_03246
Regulog: IscR - Rhodobacterales
